Organism: Bacillus subtilis 168
Source: SubtiWiki

Genes in order:
1. spoVID (BSU_28110): spore coat morphogenetic protein
2. ysxE (BSU_28100): inner spore coat protein

Sigma factor: sigE

Operon: spoVID to ysxE operon
